Pathway figure: Semaphorin 7A promotes endothelial to mesenchymal transition through ATF3 mediated TGFB2/Smad signaling
Paper: Semaphorin 7A promotes endothelial to mesenchymal transition through ATF3 mediated TGF-β2/Smad signaling. Lei Hong, et al. Cell Death Dis. 2020 Aug;11(8):695. PMC7442651, F6
Automatic matches of the figure's words to Homo sapiens gene names (unchecked): ATF2, CREB5, CREB3, CREB3L3, ATF1, CREB1, CREM, CREB3L2, CREB3L1, CREB3L4, ATF3, SEMA7A

Caption: When exposed to d-flow, endothelial Sema7A expression is upregulated, potentially by the cAMP/CREB (cAMP response element-binding protein) pathway. Endothelial Sema7A upregulates the transcription factor ATF3 through interaction with β1 integrin, leading to TGF-β2 transcription, and activation of TGF/Smad3 signaling pathway, and thus inducing EndMT.
